Curated chemical-gene interactions, Comparative Toxicogenomics Database
Organism: Homo sapiens

Effects on cell and tissue processes:
- the compound results in increased apoptotic nuclear changes, in Neural Stem Cells, Cell Line, Tumor (PMID 26124276)
- the compound results in increased positive regulation of cell death, in Neural Stem Cells, Cell Line, Tumor (PMID 26124276)

Compound: N-benzyloxycarbonyl-leucyl-leucyl-phenylalaninal (MeSH C077180)
